Ligand: iralukast
Type: synthetic organic

Targets:
- CysLT1 receptor [CYSLTR1] (antagonist; pKi 7.8; human; against [3H]LTD4 in human lung parenchyma; PMID 9504401)
- CysLT2 receptor [CYSLTR2] (antagonist; pA2 6.8; human; against LTC4 Ca2+ mobilisation assay in HUVEC; PMID 25839425)